cladosins biosynthetic gene cluster (FunBGCs FBGC00633)

Organism: Cladosporium sphaerospermum UM 843
Core enzymes: PKS-NRPS

Genes, in cluster order
- clsF (Clasph__000047; Clasph_:cds.g47.t1; 588 aa, -): gamma-glutamyltranspeptidase ClsF
- clsG (Clasph__000048; Clasph_:cds.g48.t1; 550 aa, -): major facilitator superfamily transporter ClsG
- clsG2 (Clasph__000049; Clasph_:cds.g49.t1; 272 aa, +): alpha/beta hydrolase ClsG2
- clsH (Clasph__000050; Clasph_:cds.g50.t1; 642 aa, -): transcription factor ClsH
- clsI (Clasph__000050; Clasph_:cds.g50.t1; 3713 aa, -): polyketide synthase-nonribosomal peptide synthetase ClsI
- clsJ (Clasph__000051; Clasph_:cds.g51.t1; 243 aa, +): hypothetical protein ClsJ
- clsJ2 (Clasph__000052; Clasph_:cds.g52.t1; 452 aa, +): major facilitator superfamily transporter ClsJ2
- clsK (Clasph__000053; Clasph_:cds.g53.t1; 532 aa, +): cytochrome P450 monooxygenase ClsK

References: PMID 31653089, doi:10.3390/md17110606